Organism: Homo sapiens
Source: CORUM
Cell line: CHO cells, HEK293 cells
Purification: bioluminescence resonance energy transfer; coimmunoprecipitation
Reference: PMID 15896782

Subunits (2):
- ADRB2 (adrenoceptor beta 2): Beta-2 adrenergic receptor
- HTR4 (5-hydroxytryptamine receptor 4): 5-hydroxytryptamine receptor 4

Complex: ADRB2-HTR4D complex
HTR4 is alternatively spliced, the splice variant in this complex is 5-HT4(D).
Synonyms: ADRB2-5-HT4(D) complex
Functions: G protein-coupled receptor signaling pathway; serotonin receptor signaling pathway
